MNXR103446: DTMP Kinase

Reaction: dTDP + dADP = dTMP + dATP
Mass and charge balanced.
Compounds:
- dTDP (MNXM152; chebi:58369), C10H13N2O11P2, charge -3, SMILES CC1=CN([C@H]2C[C@H](O)[C@@H](COP(=O)([O-])OP(=O)([O-])[O-])O2)C(=O)NC1=O
- dADP (MNXM735047; chebi:57667), C10H12N5O9P2, charge -3, SMILES NC1=NC=NC2=C1N=CN2[C@H]1C[C@H](O)[C@@H](COP(=O)([O-])OP(=O)([O-])[O-])O1
- dTMP (MNXM257; chebi:63528), C10H13N2O8P, charge -2, SMILES CC1=CN([C@H]2C[C@H](O)[C@@H](COP(=O)([O-])[O-])O2)C(=O)NC1=O
- dATP (MNXM286; chebi:61404), C10H12N5O12P3, charge -4, SMILES NC1=NC=NC2=C1N=CN2[C@H]1C[C@H](O)[C@@H](COP(=O)([O-])OP(=O)([O-])OP(=O)([O-])[O-])O1

The same reaction in each source database:
- BiGG RE0452M (DTMP Kinase): DADP C10H12N5O9P2 + DTDP C10H13N2O11P2 = DATP C10H12N5O12P3 + DTMP C10H13N2O8P
- BiGG RE0452N (RE0452): DADP C10H12N5O9P2 + DTDP C10H13N2O11P2 = DATP C10H12N5O12P3 + DTMP C10H13N2O8P
- Rhea 82683: dATP + dTMP = dADP + dTDP
- VMH RE0452M: dATP + dTMP => dADP + dTDP
- VMH RE0452N: dATP + dTMP => dADP + dTDP
